RPS6KB2 (Homo sapiens): relations recorded in Comparative Toxicogenomics Database
This database curates links between chemicals and genes. Its gene-to-gene pairs are inferred by rule, often only because both genes are linked to the same chemical, so the cited papers may not show a direct effect.

RPS6KB2 has its state changed by ABCC1 [PMID 12018890, 23052202, 26598702]; AQP9 [PMID 15336539, 16968895, 19100828, 23563754, 25953102, 26598702]; CSF3 [PMID 22940758, 26598702]; SLC2A1 [PMID 17064664, 26598702].
RPS6KB2 is affected by Arsenic Trioxide [PMID 26598702]; Copper [PMID 30911355]; FR900359 [PMID 37730182]; N(alpha)-methyl-L-tryptophan [PMID 31054353]; atrazine [PMID 22378314]; benzo[a]pyrene [PMID 27901495]; bisphenol A [PMID 31601247]; butan-1-ol [PMID 12087098, 29432896]; cannabidiol [PMID 30096889]; chelator [PMID 30911355]; coumarin [PMID 35688186]; disodium selenite [PMID 18175754]; fulvestrant [PMID 31601247]; ivermectin [PMID 32959892]; leptomycin B [PMID 12087098]; myricetin [PMID 29698783]; nickel sulfate [PMID 18651567]; phosphatidic acid [PMID 12087098]; sirolimus [PMID 12087098]; sodium arsenite [PMID 28589171, 34032870]; temozolomide [PMID 31758290]; valproic acid [PMID 29154799]; wortmannin [PMID 12087098].